EC 1.13.11.8: protocatechuate 4,5-dioxygenase (BRENDA)
Reaction: 3,4-dihydroxybenzoate + O2 = 4-carboxy-2-hydroxymuconate semialdehyde
Class: Oxidoreductases > Acting on single donors with incorporation of molecular oxygen (oxygenases) > With incorporation of two atoms of oxygen
Synonyms: LigAB, PCA 4,5-dioxygenase, PcaA, PCD 4,5, PCD4,5, PmdAB, protocatechuate 4,5-oxygenase, protocatechuic 4,5-dioxygenase, protocatechuic 4,5-oxygenase
KEGG pathways: Aminobenzoate degradation; Benzoate degradation; Microbial metabolism in diverse environments; Polycyclic aromatic hydrocarbon degradation
MetaCyc pathways: 3,4-dichlorobenzoate degradation; 3-chlorobenzoate degradation II (via protocatechuate); gallate degradation I; gallate degradation II; methylgallate degradation; protocatechuate degradation I (meta-cleavage pathway); syringate degradation
BRENDA pathways: gallate degradation

Trippett, S.; Dagley, S.; Stopher, D.A. Bacterial oxidation of protocatechuic acid (1960), Biochem. J., 76, 9P.
Organisms: Pseudomonas sp.
Natural substrates and products: protocatechuate + O2 -> 4-carboxy-2-hydroxymuconate semialdehyde

Arciero, D.M.; Orville, A.M.; Lipscomb, J.D. Protocatechuate 4,5-dioxygenase from Pseudomonas testosteroni (1990), Methods Enzymol., 188, 89-95.
Organisms: Comamonas testosteroni, Comamonas testosteroni Pt-L5 / ATCC 49249
Protein: grown on p-hydroxybenzoate-containing medium [Comamonas testosteroni]
Natural substrates and products: protocatechuate + O2 -> 4-carboxy-2-hydroxymuconate semialdehyde [Comamonas testosteroni, Comamonas testosteroni Pt-L5 / ATCC 49249]
Substrates and products: 5-methylprotocatechuate + O2 -> 4-carboxy-2-hydroxy-3-methylmuconate semialdehyde [Comamonas testosteroni, Comamonas testosteroni Pt-L5 / ATCC 49249]; sulfonylcatechol + O2 -> ? [Comamonas testosteroni, Comamonas testosteroni Pt-L5 / ATCC 49249]
Metals and ions: Fe2+ (present at a significant mol fraction, metal-free enzyme is inactive, iron can be removed by treatment with tiron) [Comamonas testosteroni]; Fe2+ (iron is present in active enzyme in the high-spin ferrous state) [Comamonas testosteroni]
KM: 0.08 mM for protocatechuate [Comamonas testosteroni]; 0.125 mM for O2 [Comamonas testosteroni]
kcat: 350 s-1 for protocatechuate [Comamonas testosteroni]
Specific activity: 212 µmol/min/mg [Comamonas testosteroni]
Subunits: tetramer (alpha2, beta2. 2 * 17700 + 2 * 33800, dimer of a heterodimer, SDS-PAGE) [Comamonas testosteroni]
Molecular weight: 17700 Da (alpha2, beta2. 2 * 17700 + 2 * 33800, dimer of a heterodimer, SDS-PAGE) [Comamonas testosteroni]; 33800 Da (alpha2, beta2. 2 * 17700 + 2 * 33800, dimer of a heterodimer, SDS-PAGE) [Comamonas testosteroni]; 142000 Da (gel filtration) [Comamonas testosteroni]
pH optimum: 8-8.5 [Comamonas testosteroni]
Stability: dialysis can be performed only at temperatures at or below 4°C [Comamonas testosteroni]
Storage: -196°C, in liquid nitrogen, without significant loss of activity for several years [Comamonas testosteroni]
Oxidation stability: rapidly inactivated by oxidizing agents such as H2O2 or ferricyanide, partial reactivation by ascorbate [Comamonas testosteroni]

Zabinski, R.; Munck, E.; Champion, P.M.; Wood, J.M. Kinetic and Mossbauer studies on the mechanism of protocatechuic acid 4,5-oxygenase (1972), Biochemistry, 11, 3212-3219.
Organisms: Comamonas testosteroni
Protein: grown on p-hydroxybenzoate-containing medium
Reaction and mechanism: 3,4-dihydroxybenzoate + O2 = 4-carboxy-2-hydroxymuconate semialdehyde (involvement of sulfhydryl groups at the active site, 2 free sulfhydryl groups per enzyme molecule)
Natural substrates and products: protocatechuate + O2 -> 4-carboxy-2-hydroxymuconate semialdehyde
Substrates and products: 5-methoxygallic acid + O2 -> ?; gallic acid + O2 -> ?
Metals and ions: Fe2+ (four iron atoms per molecule)
Inhibitors (-): 4-nitrocatechol (competitive inhibitor); iodoacetamide (competitive inhibitor); p-chloromercuribenzoic acid (excellent competitive inhibitor); Protocatechualdehyde (competitive inhibitor)
Ki: 0.56 mM for 4-nitrocatechol; 0.96 mM for Protocatechualdehyde
KM: 0.046 mM for protocatechuate; 0.0735 mM for gallic acid; 0.125 mM for 5-methoxygallic acid
Molecular weight: 140000 Da
Temperature optimum: 30 °C (enzyme assay)

Arciero, D.M.; Lipscomb, J.D. Binding of 17O-labeled substrate and inhibitors to protocatechuate 4,5-dioxygenase-nitrosyl complex. Evidence for direct substrate binding to the active site Fe2+ of extradiol dioxygenases (1986), J. Biol. Chem., 261, 2170-2178.
Organisms: Comamonas testosteroni, Comamonas testosteroni Pt-L5 / ATCC 49249
Inhibitors (-): 3-hydroxybenzoate [Comamonas testosteroni]; 4-hydroxybenzoate [Comamonas testosteroni]
Ki: 1 mM for 4-hydroxybenzoate [Comamonas testosteroni]; 3.3 mM for 3-hydroxybenzoate [Comamonas testosteroni]

Arciero, D.M.; Orville, A.M.; Lipscomb, J.D. Water and nitric oxide binding by protocatechuate 4,5-dioxygenase and catechol 2,3-dioxygenase. Evidence for binding of exogenous ligands to the active site Fe2+ of extradiol dioxygenases (1985), J. Biol. Chem., 260, 14035-14044.
Organisms: Comamonas testosteroni, Comamonas testosteroni Pt-L5 / ATCC 49249
Protein: grown on 4-hydroxybenzoate containing medium [Comamonas testosteroni]
Natural substrates and products: protocatechuate + O2 -> 4-carboxy-2-hydroxymuconate semialdehyde [Comamonas testosteroni, Comamonas testosteroni Pt-L5 / ATCC 49249]
Substrates and products: 3,4-dihydroxyphenyl sulfonate + O2 -> 2-hydroxy-6-oxo-4-sulfohexa-2,4-dienoate [Comamonas testosteroni, Comamonas testosteroni Pt-L5 / ATCC 49249]
Inhibitors (-): 3-Amino-4-hydroxybenzoic acid [Comamonas testosteroni]; 3-Chloro-4-hydroxybenzoic acid [Comamonas testosteroni]; 3-Fluoro-4-hydroxybenzoic acid [Comamonas testosteroni]; 3-Hydroxy-4-aminobenzoic acid [Comamonas testosteroni]; 3-hydroxybenzoate [Comamonas testosteroni]; 3-Iodo-4-hydroxybenzoic acid [Comamonas testosteroni]; 3-methoxy-4-hydroxybenzoic acid [Comamonas testosteroni]; 3-Nitro-4-hydroxybenzoic acid [Comamonas testosteroni]; 4-hydroxybenzoate [Comamonas testosteroni]
KM: 0.08 mM for protocatechuate [Comamonas testosteroni]

Arciero, D.M.; Lipscomb, J.D.; Huynh, B.H.; Kent, T.A.; Munck, E. EPR and Mossbauer studies of protocatechuate 4,5-dioxygenase. Characterization of a new Fe2+ environment (1983), J. Biol. Chem., 258, 14981-14991.
Organisms: Comamonas testosteroni
Metals and ions: Fe2+ (characterization of Fe2+ environment with EPR and Mössbauer studies); Fe2+ (iron is present in active enzyme in the high-spin ferrous state)
Specific activity: 212 µmol/min/mg
Subunits: tetramer (alpha2, beta2. 2 * 17700 + 2 * 33800, dimer of a heterodimer, SDS-PAGE)
Molecular weight: 17700 Da (alpha2, beta2. 2 * 17700 + 2 * 33800, dimer of a heterodimer, SDS-PAGE); 33800 Da (alpha2, beta2. 2 * 17700 + 2 * 33800, dimer of a heterodimer, SDS-PAGE); 142000 Da (gel filtration)
Crystal structure: under strictly anaerobic conditions

Chen, Y.P.; Lovell, C.R. Purification and properties of a homodimeric protocatechuate 4,5-dioxygenase from Rhizobium leguminosarum (1994), Arch. Microbiol., 161, 191-195.
Organisms: Rhizobium leguminosarum
Protein: biovar viceae, strain USDA 2370, grown on 4-hydroxybenzoate-containing medium
Substrates and products: protocatechuate + O2 -> 4-carboxy-2-hydroxymuconate semialdehyde
Metals and ions: Fe2+ (1 mol iron per mol of holoenzyme)
KM: 0.02 mM for protocatechuate
Specific activity: 321 µmol/min/mg
Subunits: homodimer (2 * 62000, SDS-PAGE)
Molecular weight: 62000 Da (2 * 62000, SDS-PAGE); 120000 Da (gel filtration)
pH optimum: 9.5-9.8 (CAPS)

Sugimoto, K.; Senda, T.; Aoshima, H.; Masai, E.; Fukuda, M.; Mitsui, Y. Crystal structure of an aromatic ring opening dioxygenase LigAB, a protocatechuate 4,5-dioxygenase, under aerobic conditions (1999), Structure, 7, 953-965.
Organisms: Sphingomonas paucimobilis, Sphingomonas paucimobilis SYK-6
Protein: SYK-6 [Sphingomonas paucimobilis, Sphingomonas paucimobilis SYK-6]
Natural substrates and products: protocatechuate + O2 -> 4-carboxy-2-hydroxymuconate semialdehyde [Sphingomonas paucimobilis, Sphingomonas paucimobilis SYK-6]
Subunits: tetramer (2 * alpha + 2 * beta, loose dimer of two tightly bound alpha-beta heterodimers, gel filtration, crystallographic results) [Sphingomonas paucimobilis]
Crystal structure: under aerobic conditions [Sphingomonas paucimobilis]
Names used: LigAB [Sphingomonas paucimobilis]

Mampel, J.; Providenti, M.A.; Cook, A.M. Protocatechuate 4,5-dioxygenase from Comamonas testosteroni T-2: biochemical and molecular properties of a new subgroup within class III of extradiol dioxygenases (2005), Arch. Microbiol., 183, 130-139.
Organisms: Comamonas testosteroni, Comamonas testosteroni T-2
Protein: pmdB (Q8RNX9), pmdA (Q8RNY0) (pmdB (Q8RNX9): beta-subunit; T-2; pmdA (Q8RNY0): alpha-subunit; T-2) [Comamonas testosteroni, Comamonas testosteroni T-2]
Natural substrates and products: protocatechuate + O2 -> 4-carboxy-2-hydroxymuconate semialdehyde [Comamonas testosteroni, Comamonas testosteroni T-2]
Substrates and products: gallate + O2 -> ? [Comamonas testosteroni, Comamonas testosteroni T-2]
KM: 0.055 mM for protocatechuate (30°C, pH 7.5) [Comamonas testosteroni]
Specific activity: 0.1 µmol/min/mg [Comamonas testosteroni]
Subunits: octamer (alpha,beta, 4 * 18000 + 4 * 31000, SDS-PAGE) [Comamonas testosteroni]
Molecular weight: 18000 Da (alpha,beta, 4 * 18000 + 4 * 31000, SDS-PAGE) [Comamonas testosteroni]; 31000 Da (alpha,beta, 4 * 18000 + 4 * 31000, SDS-PAGE) [Comamonas testosteroni]; 180000 Da (gel filtration) [Comamonas testosteroni]
Purification: heat treatment, DEAE-Sepharose, superdex 200, Resource Q [Comamonas testosteroni]
Names used: PmdAB [Comamonas testosteroni]

Yun, S.H.; Yun, C.Y.; Kim, S.I. Characterization of protocatechuate 4,5-dioxygenase induced from p-hydroxybenzoate-cultured Pseudomonas sp. K82 (2004), J. Microbiol., 42, 152-155.
Organisms: Pseudomonas sp. K82
Natural substrates and products: protocatechuate + O2 -> 4-carboxy-2-hydroxymuconate semialdehyde
Metals and ions: Fe2+; Mn2+
Inhibitors (-): H2O2
Specific activity: 0.14 µmol/min/mg
Subunits: dimer (1 * 17000, + 1 * 34000, SDS-PAGE)
Molecular weight: 17000 Da (1 * 17000, + 1 * 34000, SDS-PAGE); 34000 Da (1 * 17000, + 1 * 34000, SDS-PAGE); 54000 Da (gel filtration)
pH optimum: 8.8-9
Temperature optimum: 15 °C
Temperature range: 5-35 °C (approx. 85% of maximal activity at 5°C, approx. 20% of maximal activity at 35°C)
Stability: rapid loss of activity during purification due to the oxidation of an active-site ferrous iron group
Purification: ammonium sulfate, Q-Sepharose
Names used: PCD 4,5

Yoon, Y.; Park, S.; Leem, S.; Kim, S.I. Cloning of p-hydroxybenzoate degradation genes and the overexpression of protocatechuate 4,5-dioxygenase from Pseudomonas sp. K82 (2006), J. Microbiol. Biotechnol., 16, 1995-1999.
Organisms: Pseudomonas sp.
Protein: Q1WCM6, Q1WCM7 (Q1WCM6: protocatechuate 4,5-dioxygenase beta subunit; Q1WCM7: protocatechuate 4,5-dioxygenase alpha subunit)
Source tissue: culture condition:4-hydroxybenzoate-grown cell
Names used: PCD4,5

Kasai, D.; Masai, E.; Katayama, Y.; Fukuda, M. Degradation of 3-O-methylgallate in Sphingomonas paucimobilis SYK-6 by pathways involving protocatechuate 4,5-dioxygenase (2007), FEMS Microbiol. Lett., 274, 323-328.
Organisms: Sphingomonas paucimobilis, Sphingomonas paucimobilis SYK-6
Substrates and products: 3-O-methylgallate + O2 -> 4-carboxy-2-hydroxy-6-methoxy-6-oxohexa-2,4-dienoate + 2-pyrone-4,6-dicarboxylate [Sphingomonas paucimobilis, Sphingomonas paucimobilis SYK-6]
Subunits: x * 16000, A-subunit, x * 30000, B-subunit, SDS-PAGE of His-tagged recombinant proteins. x * 18049, A-subunit, x * 33254, B-subunit, calculated for His-tagged recombinant proteins [Sphingomonas paucimobilis]
Molecular weight: 16000 Da (x * 16000, A-subunit, x * 30000, B-subunit, SDS-PAGE of His-tagged recombinant proteins. x * 18049, A-subunit, x * 33254, B-subunit, calculated for His-tagged recombinant proteins) [Sphingomonas paucimobilis]; 18049 Da (x * 16000, A-subunit, x * 30000, B-subunit, SDS-PAGE of His-tagged recombinant proteins. x * 18049, A-subunit, x * 33254, B-subunit, calculated for His-tagged recombinant proteins) [Sphingomonas paucimobilis]; 30000 Da (x * 16000, A-subunit, x * 30000, B-subunit, SDS-PAGE of His-tagged recombinant proteins. x * 18049, A-subunit, x * 33254, B-subunit, calculated for His-tagged recombinant proteins) [Sphingomonas paucimobilis]; 33254 Da (x * 16000, A-subunit, x * 30000, B-subunit, SDS-PAGE of His-tagged recombinant proteins. x * 18049, A-subunit, x * 33254, B-subunit, calculated for His-tagged recombinant proteins) [Sphingomonas paucimobilis]
Cloning: expression in Escherichia coli [Sphingomonas paucimobilis]

Kamimura, N.; Aoyama, T.; Yoshida, R.; Takahashi, K.; Kasai, D.; Abe, T.; Mase, K.; Katayama, Y.; Fukuda, M.; Masai, E. Characterization of the protocatechuate 4,5-cleavage pathway operon in Comamonas sp. strain E6 and discovery of a novel pathway gene (2010), Appl. Environ. Microbiol., 76, 8093-8101.
Organisms: Comamonas sp., Comamonas sp. E6
Function: metabolism catabolic pathway for protocatechuate in strain E6 and gene organization of the PCA45 pathway genes, overview [Comamonas sp.]; PCA 4,5-dioxygenase is essential for growth of strain E6 on protocatechuate, disruption of pmdB in E6, which code for the beta-subunit of PCA 4,5-dioxygenase results in a growth defect on protocatechuate, while inactivation of pmdBII does not affect the growth [Comamonas sp.]
Expression: the enzyme is induced by protocatechuate (up-regulated) [Comamonas sp.]
Temperature optimum: 30 assay at [Comamonas sp.]
Cloning: gene organization of the PCA45 pathway genes in strain E6, overview. Identification of the pmd promoter region, the transcription start site of the pmd operon is a thymine 167 nt upstream of the pmdU start codon, overview [Comamonas sp.]
Names used: PCA 4,5-dioxygenase [Comamonas sp.]
Organism: a phthalate-degrading bacterium, gene pmdB encodes for the beta-subunit of PCA 4,5-dioxygenase, and harboring of another PCA 4,5-dioxygenase gene, pmdAIIBII []
pH Optimum: 8.5 assay at [Comamonas sp.]

Kersten, P.J.; Dagley, S.; Whittaker, J.W.; Arciero, D.M.; Lipscomb, J.D. 2-pyrone-4,6-dicarboxylic acid, a catabolite of gallic acids in Pseudomonas species (1982), J. Bacteriol., 152, 1154-1162.
Organisms: Brevibacterium fuscum
Natural substrates and products: gallic acid + O2 -> 2-pyrone-4,6-dicarboxylic acid + H2O (product: major product formed)
Substrates and products: no activity on 3-O-methylgallate
Specific activity: 50 µmol/min/mg (purified enzyme, pH 7.0, temperature not specified in the publication)
Function: metabolism (the enzyme is involved in the catabolic degradation pathway of protocatechuate, 2-pyrone-4,6-dicarboxylate is a normal intermediate in the meta fission degradative pathway of protocatechuate)
pH optimum: 7 (assay at)

Wojcieszynska, D.; Guzik, U.; Gren, I.; Perkosz, M.; Hupert-Kocurek, K. Induction of aromatic ring: cleavage dioxygenases in Stenotrophomonas maltophilia strain KB2 in cometabolic systems (2011), World J. Microbiol. Biotechnol., 27, 805-811.
Organisms: Stenotrophomonas maltophilia, Stenotrophomonas maltophilia KB2
Organism: no activity in [Stenotrophomonas maltophilia, Stenotrophomonas maltophilia KB2]

Barry, K.P.; Ngu, A.; Cohn, E.F.; Cote, J.M.; Burroughs, A.M.; Gerbino, J.P.; Taylor, E.A. Exploring allosteric activation of LigAB from Sphingobium sp. strain SYK-6 through kinetics, mutagenesis and computational studies (2015), Arch. Biochem. Biophys., 567, 35-45 .
Organisms: Sphingobium sp.
Protein: G2IQQ4, G2IQQ3 (alpha- and beta-chain of LigAB; formerly Sphingomonas paucimobilis SYK-6)
Natural substrates and products: protocatechuate + O2 -> 4-carboxy-2-hydroxymuconate semialdehyde
Substrates and products: LigAB has the broadest substrate utilization profile
Activators (+): allosteric rate enhancement in the presence of non-substrate protocatechuate-like aldehydes such as vanillin; Vanillin (heteroallosteric activation of LigAB by vanillin at an allosteric binding site in LigAB, regulatory feed-forward activation mechanism, kinetics, overview. Vanillin is the pre-pre-substrate of LigAB. Enhancement by vanillin is specific to protocatechuate. Glu86b is directly involved in a hydrogen bond network through the carboxylate with Ndelta of His127b, believed to be the catalytic base that performs the initial substrate deprotonation. The His127b methylene also contributes a small fraction to the identified allosteric binding pocket)
Inhibitors (-): protocatechuate (substrate inhibition)
Ki: 17 mM for protocatechuate (pH 7.5, 25°C, recombinant wild-type enzyme, with vanillin); 18 mM for protocatechuate (pH 7.5, 25°C, recombinant wild-type enzyme)
KM: Michaelis-Menten steady-state kinetics measuring O2 consumption; 0.066 mM for protocatechuate (pH 7.5, 25°C, recombinant mutant A18W); 0.081 mM for protocatechuate (pH 7.5, 25°C, recombinant wild-type enzyme); 0.108 mM for protocatechuate (pH 7.5, 25°C, recombinant mutant F103H); 0.13 mM for protocatechuate (pH 7.5, 25°C, recombinant wild-type enzyme, with vanillin); 0.21 mM for protocatechuate (pH 7.5, 25°C, recombinant mutant F103T); 0.26 mM for protocatechuate (pH 7.5, 25°C, recombinant mutant F103V); 1.6 mM for protocatechuate (pH 7.5, 25°C, recombinant mutant F103L)
kcat: 33 s-1 for protocatechuate (pH 7.5, 25°C, recombinant mutant F103L); 89 s-1 for protocatechuate (pH 7.5, 25°C, recombinant mutant F103V); 110 s-1 for protocatechuate (pH 7.5, 25°C, recombinant mutant F103H); 112 s-1 for protocatechuate (pH 7.5, 25°C, recombinant mutant F103T); 122 s-1 for protocatechuate (pH 7.5, 25°C, recombinant mutant A18W); 178 s-1 for protocatechuate (pH 7.5, 25°C, recombinant wild-type enzyme); 230 s-1 for protocatechuate (pH 7.5, 25°C, recombinant wild-type enzyme, with vanillin)
kcat/KM: 21 mM-1 s-1 for protocatechuate (pH 7.5, 25°C, recombinant mutant F103L); 340 mM-1 s-1 for protocatechuate (pH 7.5, 25°C, recombinant mutant F103V); 530 mM-1 s-1 for protocatechuate (pH 7.5, 25°C, recombinant mutant F103T); 1100 mM-1 s-1 for protocatechuate (pH 7.5, 25°C, recombinant mutant F103H); 1800 mM-1 s-1 for protocatechuate (pH 7.5, 25°C, recombinant wild-type enzyme, with vanillin); 1900 mM-1 s-1 for protocatechuate (pH 7.5, 25°C, recombinant mutant A18W); 2200 mM-1 s-1 for protocatechuate (pH 7.5, 25°C, recombinant wild-type enzyme)
Function: evolution (protocatechuate 4,5-dioxygenase (LigAB) from Sphingobium sp. strain SYK-6 is the defining member of the type II extradiol dioxygenase superfamily, a.k.a. PCA dioxygenase superfamily or PCADSF, computational docking and sequence comparisons of the enzyme with PCA dioxygenase superfamily LigAB enzymes); physiological function (the enzyme plays a key aromatic ring-opening role in the metabolism of several lignin derived aromatic compounds)
Variants: A18W (site-directed mutagenesis, mutation in the betaa-subunit, residue Ala18b is located opening of the putative allosteric pocket, the mutant displays reduced activity and altered rate enhancement by vanillin compared to the wild-type enzyme); F103H (site-directed mutagenesis, mutation in the alpha-subunit, residue Phe103a is located in the putative allosteric pocket, the mutant displays reduced activity and altered rate enhancement by vanillin compared to the wild-type enzyme); F103L (site-directed mutagenesis, mutation in the alpha-subunit, residue Phe103a is located in the putative allosteric pocket, the mutant displays reduced activity and altered rate enhancement by vanillin compared to the wild-type enzyme); F103T (site-directed mutagenesis, mutation in the alpha-subunit, residue Phe103a is located in the putative allosteric pocket, the mutant displays reduced activity and altered rate enhancement by vanillin compared to the wild-type enzyme); F103V (site-directed mutagenesis, mutation in the alpha-subunit, residue Phe103a is located in the putative allosteric pocket, the mutant displays reduced activity and altered rate enhancement by vanillin compared to the wild-type enzyme)
pH optimum: 7.5 (assay at)
Temperature optimum: 25 °C (assay at)
Cloning: recombinant expression of His6-tagged wild-type and mutant enzymes in Escherichia coli strain DH5alpha
Purification: recombinant His6-tagged wild-type and mutant enzymes anaerobically from Escherichia coli strain DH5alpha by nickel affinity chromatography, tag cleavage anaerobically by thrombin cleavage
Names used: LigAB

Kamimura, N.; Masai, E. The protocatechuate 4,5-cleavage pathway overview and new findings (2014), Biodegr. Bacteria, 2014, 207-226 .
Organisms: Comamonas sp., Sphingobium sp.
Function: metabolism (the enzyme takes part in the protocatechuate (PCA) 4,5-cleavage pathway, one of the key metabolic routes for degradation of various aromatic compounds, e.g lignin-derived low-molecular-weight aromatic compounds, phthalate isomers, and fluorene) [Comamonas sp., Sphingobium sp.]; physiological function (transcriptional regulation of the Comamonas-type enzyme, overview) [Comamonas sp.]; physiological function (transcriptional regulation of the Sphingobium-type enzyme, overview) [Sphingobium sp.]
Cloning: genetic organization Comamonas-type with a single operon [Comamonas sp.]; genetic organization Sphingobium-type with several transcriptional units [Sphingobium sp.]

Barry, K.; Cohn, E.; Ngu, A.; Taylor, E. Improving alternate lignin catabolite utilization of LigAB from Sphingobium sp. strain SYK-6 through site directed mutagenesis (2015), Process Biochem., 50, 1634-1639 .
Organisms: Sphingobium sp.
Protein: G2IQQ4, G2IQQ3 (alpha- and beta-chain of LigAB; formerly Sphingomonas paucimobilis SYK-6)
Natural substrates and products: protocatechuate + O2 -> 4-carboxy-2-hydroxymuconate semialdehyde
Substrates and products: 3-O-methylgallate + O2 -> ?; gallate + O2 -> ?; protocatechuate 4,5-dioxygenase (LigAB) catalyzes dioxygenation of multiple lignin derived aromatic compounds with decreasing efficiency as the molecule size increases. Residue F103 of the alpha-subunit controls substrate specificity through interaction with the C5-funtionality of bound substrates. In silico docking of substrates to the enzyme mutants, overview
Activators (+): impact of alpha-subunit Phe103alpha mutations on allosteric activation of alternate substrate dioxygenation by vanillin compared to the wild-type enzyme, overview; Vanillin (like the wild-type enzyme, F103T and F103V alpha-subunit point mutants also exhibit allosteric activation for the dioxygenation of protocatechuate and gallate, respectively)
KM: Michaelis-Menten steady-state kinetics of wild-type and mutant enzymes; 0.051 mM for protocatechuate (pH 7.5, 25°C, recombinant wild-type enzyme); 0.108 mM for protocatechuate (pH 7.5, 25°C, recombinant mutant F103H); 0.19 mM for gallate (pH 7.5, 25°C, recombinant mutant F103H); 0.21 mM for protocatechuate (pH 7.5, 25°C, recombinant mutant F103T); 0.21 mM for gallate (pH 7.5, 25°C, recombinant mutant F103T); 0.26 mM for protocatechuate (pH 7.5, 25°C, recombinant mutant F103V); 0.39 mM for 3-O-methylgallate (pH 7.5, 25°C, recombinant mutant F103T); 0.44 mM for gallate (pH 7.5, 25°C, recombinant wild-type enzyme); 0.9 mM for gallate (pH 7.5, 25°C, recombinant mutant F103V); 0.93 mM for 3-O-methylgallate (pH 7.5, 25°C, recombinant mutant F103H); 1 mM for 3-O-methylgallate (pH 7.5, 25°C, recombinant mutant F103V); 1.6 mM for protocatechuate (pH 7.5, 25°C, recombinant mutant F103L); 2.3 mM for 3-O-methylgallate (pH 7.5, 25°C, recombinant wild-type enzyme); 4 mM for 3-O-methylgallate (pH 7.5, 25°C, recombinant mutant F103L); 7 mM for gallate (pH 7.5, 25°C, recombinant mutant F103L)
kcat: 5 s-1 for gallate (pH 7.5, 25°C, recombinant mutant F103L); 7 s-1 for 3-O-methylgallate (pH 7.5, 25°C, recombinant mutant F103L); 7.3 s-1 for 3-O-methylgallate (pH 7.5, 25°C, recombinant wild-type enzyme); 15.1 s-1 for 3-O-methylgallate (pH 7.5, 25°C, recombinant mutant F103T); 22.7 s-1 for gallate (pH 7.5, 25°C, recombinant mutant F103T); 24 s-1 for gallate (pH 7.5, 25°C, recombinant mutant F103V); 33 s-1 for protocatechuate (pH 7.5, 25°C, recombinant mutant F103L); 41 s-1 for gallate (pH 7.5, 25°C, recombinant mutant F103H); 49 s-1 for 3-O-methylgallate (pH 7.5, 25°C, recombinant mutant F103V); 53 s-1 for gallate (pH 7.5, 25°C, recombinant wild-type enzyme); 89 s-1 for protocatechuate (pH 7.5, 25°C, recombinant mutant F103V); 91 s-1 for 3-O-methylgallate (pH 7.5, 25°C, recombinant mutant F103H); 110 s-1 for protocatechuate (pH 7.5, 25°C, recombinant mutant F103H); 112 s-1 for protocatechuate (pH 7.5, 25°C, recombinant mutant F103T); 216 s-1 for protocatechuate (pH 7.5, 25°C, recombinant wild-type enzyme)
Variants: F103T (site-directed mutagenesis, mutation in the alpha-subunit, the mutant shows enhanced utilization of substrates gallate and 3-O-methylgallate, but not of protocatechuate, compared to the wild-type enzyme); F103V (site-directed mutagenesis, mutation in the alpha-subunit, the mutant shows enhanced utilization of substrates gallate and 3-O-methylgallate, but not of protocatechuate, compared to the wild-type enzyme); in silico docking of substrates to the enzyme mutants, and impact of Phe103alpha mutations on allosteric activation of alternate substrate dioxygenation, overview
pH optimum: 7.5 (assay at)
Temperature optimum: 25 °C (assay at)
Application: biofuel production (enhanced utilization of substrates by enzyme mutants F103T and F103V makes them potentially useful for efforts to develop engineered organisms that catabolize lignin into biofuels or fine chemicals)
Names used: LigAB

Tsagogiannis, E.; Vandera, E.; Primikyri, A.; Asimakoula, S.; Tzakos, A.G.; Gerothanassis, I.P.; Koukkou, A.I. Characterization of protocatechuate 4,5-dioxygenase from Pseudarthrobacter phenanthrenivorans Sphe3 and in situ reaction monitoring in the NMR tube (2021), Int. J. Mol. Sci., 22, 9647 .
Organisms: Pseudarthrobacter phenanthrenivorans, Pseudarthrobacter phenanthrenivorans Sphe3
Protein: Asphe3_42380 (F0MCP7) [Pseudarthrobacter phenanthrenivorans, Pseudarthrobacter phenanthrenivorans Sphe3]
Natural substrates and products: 3,4-dihydroxybenzoate + O2 -> 4-carboxy-2-hydroxymuconate semialdehyde [Pseudarthrobacter phenanthrenivorans, Pseudarthrobacter phenanthrenivorans Sphe3]
Metals and ions: Fe2+ (more than a 6-fold increase in specific activity after incubation of the enzyme with 0.2 mM Fe(II) and L-ascorbic acid) [Pseudarthrobacter phenanthrenivorans]
Inhibitors (-): Cu2+ (strong inhibition) [Pseudarthrobacter phenanthrenivorans]; Mn2+ (strong inhibition) [Pseudarthrobacter phenanthrenivorans]
KM: 0.021 mM for 3,4-dihydroxybenzoate (pH 9.5, 20°C, recombinant enzyme) [Pseudarthrobacter phenanthrenivorans]
Expression: up-regulated (the expression of pcaA gene is induced in cells grown on phenanthrene or 3,4-dihydroxybenzoate showing up to 139- and 304-fold change increase in mRNA expression levels in the presence of phenanthrene and 3,4-dihydroxybenzoate, respectively, when compared to glucose) [Pseudarthrobacter phenanthrenivorans]
Subunits: monomer (1 * 45000, SDS-PAGE) [Pseudarthrobacter phenanthrenivorans]
Molecular weight: 45000 Da (SDS-PAGE) [Pseudarthrobacter phenanthrenivorans]
pH optimum: 9.5 [Pseudarthrobacter phenanthrenivorans]
pH range: 5.5-10.5 (active within pH 5.5 and 10.5, no activity at pH 5.0, 1nd 11.0) [Pseudarthrobacter phenanthrenivorans]
Temperature optimum: 20 °C [Pseudarthrobacter phenanthrenivorans]
Temperature range: 10-45 °C (10°C: about 20% of maximal activity, 45°C: about 20% of maximal activity) [Pseudarthrobacter phenanthrenivorans]
Storage: -80 °C, in the presence of 10% (v/v) glycerol, purified enzyme maintains 93% of its activity for up to at least 4 months [Pseudarthrobacter phenanthrenivorans]
Organic solvents: DMSO (1% (v/v), stabilizes) [Pseudarthrobacter phenanthrenivorans]
Cloning: expression in Escherichia coli [Pseudarthrobacter phenanthrenivorans]
Names used: PcaA [Pseudarthrobacter phenanthrenivorans]